Pathogens and the interplay of commensal microbes in local resolution of infection-induced inflammation
The Role of
the Microbiome in the Resolution of Infection-Induced
Inflammation. Kerry McGowen, et al. ACS Infect Dis. 2025 Oct 24;11(11). PMC12624735, F4

Pathogens and the interplay of commensal microbes in local resolution of infection-induced inflammation. Several commensal bacteria that reside in the intestines have been linked to local mechanisms of inflammation resolution during infection, such as (1) restoration of epithelial barrier integrity. L. reuteri and Lac16 stimulate (2) LgrS+ stem epithelial proliferation and differentiation, as well as (3) epithelial proliferation via upregulation of the Wnt/p-catenin signaling pathway in response to C. rodentium, ETEC K88, enterohemorragic E. coli, or MRSA infection in mice. During infection, L. reuteri and Lac16 have been shown to reduce (4) proinflammatory cytokine production. B. infantis reduces the secretion of the macrophage inflammatory proteins MIP-1a and MIP-1ß, allowing for the transition of (5) pro-inflammatory M1 macrophages to pro-resolving M2 macrophages. (6) SFB slows down neutrophil recruitment, increasing the opportunity for pro-resolving cells to clear remaining neutrophils and other apoptotic cells. Many unanswered questions remain regarding the involvement of the microbiome in local inflammation resolution, particularly the influence of (7) adaptive immune cells
